Acrivastine H1 Antihistamine Smooth Muscle Relaxation Action Pathway (SMP0174915, PW176601)

Organism: Homo sapiens
Category: Metabolite Pathway / Drug Action

Summary:
Acrivastine is an antihistamine agent used for the symptomatic relief of seasonal allergic rhinitis such as sneezing, rhinorrhea, pruritus, lacrimation, and nasal congestion. H1-antihistamines interfere with the agonist action of histamine at the H1 receptor and are administered to attenuate inflammatory process in order to treat conditions such as allergic rhinitis, allergic conjunctivitis, and urticaria. H1-antihistamines act on H1 receptors in T-cells to inhibit the immune response, in blood vessels to constrict dilated blood vessels, and in smooth muscles of lungs and intestines to relax those muscles. H1-antihistamines interfere with the agonist action of histamine at the H1 receptor and are administered to attenuate inflammatory process in order to treat conditions such as allergic rhinitis, allergic conjunctivitis, and urticaria. H1-antihistamines act on H1 receptors in T-cells to inhibit the immune response, in blood vessels to constrict dilated blood vessels, and in smooth muscles of lungs and intestines to relax those muscles. Allergies causes blood vessel dilation which causes swelling (edema) and fluid leakage. Acrivastine also inhibits the H1 histamine receptor on bronchiole smooth muscle myocytes. This normally activates the Gq signalling cascade which activates phospholipase C which catalyzes the production of Inositol 1,4,5-trisphosphate (IP3) and Diacylglycerol (DAG). Because of the inhibition, IP3 doesn't activate the release of calcium from the sarcoplasmic reticulum, and DAG doesn't activate the release of calcium into the cytosol of the endothelial cell. This causes a low concentration of calcium in the cytosol, and it, therefore, cannot bind to calmodulin.Calcium bound calmodulin is required for the activation of myosin light chain kinase. This prevents the phosphorylation of myosin light chain 3, causing an accumulation of myosin light chain 3. This causes muscle relaxation, opening up the bronchioles in the lungs, making breathing easier.

Proteins:
Protein kinase C alpha type (PRKCA, P17252); Myosin light chain kinase, smooth muscle (MYLK, Q15746); Histamine H1 receptor (HRH1, P35367); Voltage-dependent P/Q-type calcium channel subunit alpha-1A (CACNA1A, O00555); Voltage-dependent L-type calcium channel subunit beta-1 (CACNB1, Q02641); Voltage-dependent calcium channel subunit alpha-2/delta-2 (CACNA2D2, Q9NY47); Inositol 1,4,5-trisphosphate receptor type 1 (ITPR1, Q14643); Myosin light chain 3 (MYL3, P08590); Calmodulin-1 (CALM1, P0DP23); Phospholipase; Calmodulin; Kinase

Genes in the diagram:
GNAQ, PLCB1, PPP1CB

Compounds and other labels in the diagram:
Acrivastine; Calcium; diacylglycerol; Doxylamine; Histamine; Inhibition; Inositol 1,4,5-trisphosphate; Magnesium; Manganese; Phosphatidylinositol 4,5-bisphosphate; Protein

References:
PMID 29126136, PMID 17139284, PMID 17016423, PMID 6387510, PMID 6385987, PMID 7925473, PMID 12508121, PMID 3417683, PMID 3357795, PMID 2789520, PMID 11118617, PMID 10760467, PMID 9628581, PMID 10198165